A proposed mechanism of hypoxia signalling via two separate excitatory pathways: acetylcholine‐type (A‐type) NECs and chain neurons (ChN), and transmission via serotonin‐type (S‐type) NECs
Dual cholinergic and serotonergic excitatory pathways mediate oxygen sensing in the zebrafish gill. Maddison Reed, et al. J Physiol. 2025 Sep 27;603(22). PMC12645548, F11

A, schematic of cranial nerve X innervation of the gills, including the large vagus nerve, nodose ganglion (ng), and four epibranchial ganglia (ebg, 1–4) above the gill arches in a larval zebrafish. B, left: highlighted view of a single gill filament showing distribution of A‐type NECs (blue), S‐type NECs (green), and postsynaptic chain neurons (ChN, magenta). B, right: vertical rotation of gill filament by 90° to show innervation of A‐type NECs by ChN projections (magenta), which travel around the filament artery (centre); and of S‐type NECs by nerve terminals from the extrinsic nerve bundle (grey), which originates from neuronal cell bodies in vagal sensory ganglia. Our model suggests that ChNs act as interneurons only in the A‐type NEC pathway, and both S‐type NEC and A‐type NEC pathways converge or run in parallel before exiting the gill. C, close‐up view of A‐type and S‐type NEC signalling. Postsynaptic terminals for both pathways are shown in yellow. A‐type NECs contain acetylcholine (ACh) and transmit the hypoxia stimulus via nicotinic receptors (nAChR) on postsynaptic ChNs. S‐type NECs contain serotonin (5‐HT) and transmit the hypoxia stimulus via 5‐HT3 receptors of postsynaptic nerve terminals associated with ganglionic neurons. Our model assumes that both A‐type and S‐type NEC responses to hypoxia are modulated by dopamine (DA). This includes postsynaptic synthesis of DA by tyrosine hydroxylase (TH) in terminals of extrinsic neurons and ChNs and uptake via the dopamine active transporter (DAT) in extrinsic nerve terminals (Reed et al., 2024). In addition, presynaptic dopamine D2 receptors have been localized to S‐type NECs (Pan et al., 2022; Reed et al., 2024) and A‐type NECs (Reed & Jonz, 2025). S‐type NECs express tryptophan hydroxylase (TPH) for 5‐HT synthesis, the vesicular monoamine transporter (VMAT2) and the serotonin transporter (SERT) (Pan et al., 2021, 2022)
